Organism: Gallus gallus

Receptors in cell-cell communication lists:
1. CNTN1 (Contactin-1): listed by ConnectomeDB2025; inferred from the human pair; PMID 12139915
2. [this ligand] (Contactin-2): listed by ConnectomeDB2025; inferred from the human pair; PMID 12139915
3. CNTNAP2: listed by ConnectomeDB2025; inferred from the human pair; PMID 27621318
4. NCAM1 (Neural cell adhesion molecule 1): listed by ConnectomeDB2025; inferred from the human pair; PMID 12139915
5. NRCAM: listed by ConnectomeDB2025; PMID 12139915, 1720120, 8641271
6. NRP1 (Neuropilin-1): listed by ConnectomeDB2025; inferred from the human pair; PMID 22836270

Ligand: CNTN2
Protein name: Contactin-2